AT1G29290
Organism: Arabidopsis thaliana

Receptors in cell-cell communication lists:
AT1G72180: listed by PlantPhoneDB; from literature
XIP1: listed by PlantPhoneDB; from literature